Glycolysis in Chlorobium chlorochromatii (strain CaD3)

Class: Carbohydrate degradation

Sub-pathway: D-glyceraldehyde 3-phosphate and glycerone phosphate from D-glucose
Step 2 of 4: Glucose-6-phosphate isomerase, gene pgi (Cag_0612), UniProt Q3ASZ0, EC 5.3.1.9
  alpha-D-glucose 6-phosphate = beta-D-fructose 6-phosphate [RHEA:11816]
  Location: Cytoplasm
  Evidence for the pathway: by sequence model

Sub-pathway: D-glyceraldehyde 3-phosphate from glycerone phosphate
Step 1 of 1: Triosephosphate isomerase, gene tpiA (Cag_0497), UniProt Q3ATA5, EC 5.3.1.1
  D-glyceraldehyde 3-phosphate = dihydroxyacetone phosphate [RHEA:18585]
  Location: Cytoplasm
  Function: Involved in the gluconeogenesis. Catalyzes stereospecifically the conversion of dihydroxyacetone phosphate (DHAP) to D-glyceraldehyde-3-phosphate (G3P).
  Evidence for the pathway: by sequence model

Sub-pathway: pyruvate from D-glyceraldehyde 3-phosphate
Step 2 of 5: Phosphoglycerate kinase, gene pgk (Cag_0044), UniProt Q3ANU2, EC 2.7.2.3
  (2R)-3-phosphoglycerate + ATP = (2R)-3-phospho-glyceroyl phosphate + ADP [RHEA:14801]
  Location: Cytoplasm
  Evidence for the pathway: by sequence model
Step 3 of 5: 2,3-bisphosphoglycerate-dependent phosphoglycerate mutase, gene gpmA (Cag_0187), UniProt Q3AU60, EC 5.4.2.11
  (2R)-2-phosphoglycerate = (2R)-3-phosphoglycerate [RHEA:15901]
  Function: Catalyzes the interconversion of 2-phosphoglycerate and 3-phosphoglycerate.
  Evidence for the pathway: by sequence model
Step 4 of 5: Enolase, gene eno (Cag_0347), UniProt Q3ATQ5, EC 4.2.1.11
  (2R)-2-phosphoglycerate = phosphoenolpyruvate + H2O [RHEA:10164]
  Cofactors: Mg(2+)
  Location: Cytoplasm. Secreted. Cell surface
  Evidence for the pathway: by sequence model
